Ligand: galanin(2-30) (human)
Type: peptide

Targets:
- GAL1 receptor [GALR1] (agonist; pKi 7.3; human; PMID 11983932)
- GAL2 receptor [GALR2] (agonist, full agonist; pKi 8.0-8.7; human; PMID 11983932, 9480833)